Schematic diagram shows the interplay of TGFB1, Notch, Shh signalling and Foxa in antler chondrocyte proliferation and differentiation
Function and regulation of transforming growth factor β1 signalling in antler chondrocyte proliferation and differentiation. Li Ma, et al. Cell Prolif. 2019 Jul;52(4):e12637. PMC6668978, Figure 10

Schematic diagram shows the interplay of TGFβ1, Notch, Shh signalling and Foxa in antler chondrocyte proliferation and differentiation. TGFβ1 signalling could induce the proliferation and differentiation of antler chondrocytes through Notch‐Shh‐Foxa pathway

Candidate Homo sapiens genes, from OCR of the figure and alias matching: TGFB1, SHH, SMO, NOTCH2, NOTCH1, SMAD3
